MNXR184144: reaction in the MetaNetX namespace

Reaction: diphosphate (MNXM11) + (L-firefly luciferyl)adenylate (MNXM818568) = H(+) (MNXM1) + ATP (MNXM3) + firefly L-luciferin (MNXM745494)
Mass and charge balanced.
Compounds:
- diphosphate (MNXM11; chebi:33019), HO7P2, charge -3, SMILES [H]OP(=O)([O-])OP(=O)([O-])[O-]
- (L-firefly luciferyl)adenylate (MNXM818568; metacycM:CPD-20208), C21H19N7O9PS2, charge -1, SMILES NC1=NC=NC2=C1N=CN2[C@@H]1O[C@H](COP(=O)([O-])OC(=O)[C@@H]2CSC(C3=NC4=CC=C(O)C=C4S3)=N2)[C@@H](O)[C@H]1O
- H(+) (MNXM1; mnx:PROTON), H, charge 1, SMILES [H+]
- ATP (MNXM3; chebi:30616), C10H12N5O13P3, charge -4, SMILES NC1=NC=NC2=C1N=CN2[C@@H]1O[C@H](COP(=O)([O-])OP(=O)([O-])OP(=O)([O-])[O-])[C@@H](O)[C@H]1O
- firefly L-luciferin (MNXM745494; chebi:138329), C11H7N2O3S2, charge -1, SMILES O=C([O-])[C@@H]1CSC(C2=NC3=C(C=C(O)C=C3)S2)=N1

The same reaction in each source database:
- MetaCyc RXN-18841: L-firefly luciferin + ATP + H+ => (L-firefly luciferyl)adenylate + diphosphate
- ModelSEED rxn41612: ATP + (4R)-2-(6-hydroxy-1,3-benzothiazol-2-yl)-4,5-dihydro-1,3-thiazole-4-carboxylate = PPi + (L-firefly luciferyl)adenylate
